Caption: Central role of PA phosphatase in the synthesis of triacylglycerol and membrane phospholipids in mammalian cells. The structures of CDP-diacylglycerol, PA, diacylglycerol, and triacylglycerol are shown with the C16:0 and C18:1 fatty acyl groups. PA phosphatase plays a major role in governing whether cells utilize PA for the synthesis of triacylglycerol via diacylglycerol or for the synthesis of membrane phospholipids via CDP-diacylglycerol. The PA phosphatase reaction is counterbalanced by the conversion of diacylglycerol to PA. The major phospholipids phosphatidylcholine and phosphatidylethanolamine are synthesized from the PA-derived diacylglycerol via the CDP-choline and CDP-ethanolamine branches, respectively, of the Kennedy pathway. Phosphatidylcholine is also synthesized from phosphatidylethanolamine by the three-step methylation reactions using AdoMet as a methyl donor. Phosphatidylserine is derived from phosphatidylcholine or phosphatidylethanolamine via a base-exchange reaction, and its decarboxylation produces phosphatidylethanolamine. In addition to their roles in lipid synthesis, PA and diacylglycerol are known to facilitate membrane fission/fusion events () and play roles in vesicular trafficking (). More comprehensive pathways of lipid synthesis may be found in Ref. . DAG, diacylglycerol; TAG, triacylglycerol; PI, phosphatidylinositol; PG, phosphatidylglycerol; CL, cardiolipin; PC, phosphatidylcholine; PE, phosphatidylethanolamine; PS, phosphatidylserine; Cho, choline; Etn, ethanolamine.
Paper: Casein kinase II–mediated phosphorylation of lipin 1β phosphatidate phosphatase at Ser-285 and Ser-287 regulates its interaction with 14-3-3β protein. Meagan Hennessy, et al. J Biol Chem. 2019 Feb 15;294(7):2365-2374. PMC6378963, F1
Pathway figure: Central role of PA phosphatase in the synthesis of triacylglycerol and membrane phospholipids in mammalian cells
